# The Phosphate Transporter Regulator Tmem174 (Tmem174) Family (TC 8.A.193)

Transporter Classification Database family. Class 8: Accessory Factors Involved in Transport; subclass 8.A: Auxiliary transport proteins.

The Phosphate Transporter Regulator Tmem174 (Tmem174) Family Renal type II sodium-dependent inorganic phosphate (Pi) transporters NaPi2a and NaPi2c cooperate with other organs to strictly regulate the plasma Pi concentration. A high Pi load induces expression and secretion of the phosphaturic hormones parathyroid hormone (PTH) and fibroblast growth factor 23 (FGF23) that enhance urinary Pi excretion and prevent the onset of hyperphosphatemia. Sasaki et al. 2022 investigated the role of Tmem174 and observed evidence for gene co-expression networks in NaPi2a and NaPi2c function. Tmem174 is localized in the renal proximal tubules and interacts with NaPi2a, but not NaPi2c. In Tmem174-knockout (KO) mice, the serum FGF23 concentration was markedly increased, but increased Pi excretion and hypophosphatemia were not observed. Tmem174-KO mice exhibit reduced NaPi2a responsiveness to FGF23 and PTH administration. A dietary Pi load causes marked hyperphosphatemia and abnormal NaPi2a regulation in Tmem174-KO mice. Thus, Tmem174 is thought to be associated with FGF23 induction in bones and the regulation of NaPi2a to prevent an increase in the plasma Pi concentration due to a high Pi load and kidney injury (Sasaki et al. 2022).